ACSL1 (Long-chain-fatty-acid--CoA ligase 1, P33121, 1), Homo sapiens

Lipid metabolism enzyme curated in SwissLipids (SLP:000001468). Curated reactions: 2.

1. ATP + (9Z)-octadecenoate + CoA => (9Z)-octadecenoyl-CoA + diphosphate + AMP (RHEA:33608)
2. CoA + ATP + hexadecanoate => hexadecanoyl-CoA + diphosphate + AMP (RHEA:30752)